N(6)-L-threonylcarbamoyladenosine(37) in tRNA + S-adenosyl-L-methionine = N(6)-methyl,N(6)-L-threonylcarbamoyladenosine(37) in tRNA + S-adenosyl-L-homocysteine + H(+)
Rhea reaction RHEA:70027

Left side:
- N(6)-L-threonylcarbamoyladenosine(37) in tRNA: GENERIC:10163; reactive part N(6)-L-threonylcarbamoyladenosine 5'-phosphate residue (CHEBI:74418, position 37)
- S-adenosyl-L-methionine [S-adenosyl-L-methionine zwitterion]: CHEBI:59789; formula C15H23N6O5S, charge 1; SMILES C[S+](CC[C@H]([NH3+])C(=O)[O-])C[C@H]1O[C@@H](n2cnc3c(N)ncnc32)[C@H](O)[C@@H]1O
Right side:
- N(6)-methyl,N(6)-L-threonylcarbamoyladenosine(37) in tRNA: GENERIC:17808; reactive part N(6)-methyl,N(6)-L-threonylcarbamoyladenosine 5'-phosphate residue (CHEBI:188470, position 37)
- S-adenosyl-L-homocysteine [S-adenosyl-L-homocysteine zwitterion]: CHEBI:57856; formula C14H20N6O5S, charge 0; SMILES Nc1ncnc2c1ncn2[C@@H]1O[C@H](CSCC[C@H]([NH3+])C(=O)[O-])[C@@H](O)[C@H]1O
- H(+) [hydron]: CHEBI:15378; formula H, charge 1; SMILES [H+]
Reaction SMILES (left to right): *O[C@H]1[C@@H](O)[C@H](N2C=NC3=C2N=CN=C3NC(=O)N[C@H](C(=O)[O-])[C@@H](C)O)O[C@@H]1COP(*)(=O)[O-].C[S+](CC[C@H]([NH3+])C(=O)[O-])C[C@H]1O[C@@H](N2C=NC3=C2N=CN=C3N)[C@H](O)[C@@H]1O>>*O[C@H]1[C@@H](O)[C@H](N2C=NC3=C2N=CN=C3N(C)C(=O)N[C@H](C(=O)[O-])[C@@H](C)O)O[C@@H]1COP(*)(=O)[O-].NC1=NC=NC2=C1N=CN2[C@@H]1O[C@H](CSCC[C@H]([NH3+])C(=O)[O-])[C@@H](O)[C@H]1O.[H+]
Status: approved, chemically balanced.
Gene Ontology function: GO:0089715 tRNA (L-threonylcarbamoyladenosine(37)-C2) methyltransferase activity
Cross-references: EcoCyc RXN0-7114; MetaCyc RXN0-7114

Enzymes curated in Swiss-Prot (6 proteins, 6 organisms):
- Escherichia coli (strain K12): trmO, tRNA (adenine(37)-N6)-methyltransferase (P28634; physiological direction left-to-right; experimental; PMID:25063302)
- Eikenella corrodens: trmO, tRNA (adenine(37)-N6)-methyltransferase (P37752; physiological direction left-to-right; by similarity)
- Haemophilus influenzae (strain ATCC 51907 / DSM 11121 / KW20 / Rd): trmO, tRNA (adenine(37)-N6)-methyltransferase (P44740; physiological direction left-to-right; by similarity)
- Homo sapiens (Human): TRMO, tRNA (adenine(37)-N6)-methyltransferase (Q9BU70; physiological direction left-to-right; curator inference; PMID:25063302)
- Mus musculus (Mouse): Trmo, tRNA (adenine(37)-N6)-methyltransferase (Q562D6; physiological direction left-to-right; by similarity)
- Rattus norvegicus (Rat): Trmo, tRNA (adenine(37)-N6)-methyltransferase (Q4V7E0; physiological direction left-to-right; by similarity)

Literature: PMID:25063302
